MNXR171229: reaction in the MetaNetX namespace

Reaction: H(+) (MNXM1) + indole-3-carboxylate (MNXM4016) + H2O2 (MNXM732620) = O2 (MNXM735438) + indole-3-carbaldehyde (MNXM7444) + H2O (WATER)
Mass and charge balanced.

The same reaction in each source database:
- Rhea 58996: indole-3-carbaldehyde + O2 + H2O = indole-3-carboxylate + H2O2 + H(+)
